MNXR103051: Demand for (R)-Pantothenate

Reaction: (R)-pantothenate (MNXM1371612) [side 1] = (R)-pantothenate (MNXM1371612) [side 2]
Mass and charge balanced. Transport between compartments.

The same reaction in each source database:
- BiGG DM_pnto__R_c (Demand for (R)-Pantothenate): (R)-Pantothenate [model boundary] = (R)-Pantothenate [cytosol]
- BiGG EX_pnto__R_e ((R)-Pantothenate exchange): (R)-Pantothenate [model boundary] = (R)-Pantothenate [extracellular]
- BiGG PNTORtm (Pantothentate transport, mitochondria): (R)-Pantothenate [mitochondrion] = (R)-Pantothenate [cytosol]
- BiGG PNTOte (Transport of (R)-Pantothenate): (R)-Pantothenate [cytosol] = (R)-Pantothenate [extracellular]
- BiGG PNTOtex (Pantothenate transport via diffusion (extracellular to periplasm)): (R)-Pantothenate [periplasm] = (R)-Pantothenate [extracellular]
- Rhea 34975: (R)-pantothenate(in) = (R)-pantothenate(out)
- ModelSEED rxn09166 (Pantothenate transport via diffusion (extracellular to periplasm); PNTOtex; Pantothenate transport via diffusion; pantothenate transporter; pantothentate transport): PAN [inside] = PAN [outside]
- ModelSEED rxn34523 (pantothentate transport, mitochondria; Pantothenate transport via diffusion; R_PNTORtm; pantothenate transporter; pantothentate transport): PAN [inside] = PAN [outside]
- ModelSEED rxn38800 (pantothenate transporter (Plasma membrane); Pantothenate transport via diffusion; TRANS-RXNBWI-33.cw; pantothenate transporter; pantothentate transport): PAN [outside] = PAN [inside]
- VMH PNTORDe: (R)-Pantothenate [cytosol] => (R)-Pantothenate [extracellular]
- VMH PNTO_Rtex: (R)-Pantothenate [extracellular] => (R)-Pantothenate [periplasm]
- VMH PNTOte: (R)-Pantothenate [extracellular] => (R)-Pantothenate [cytosol]
